Reaction: S-adenosyl-L-homocysteine + S-trans-Geranyl-Leu-Ala-Arg-Tyr-Lys-Cys methyl ester = (S)-S-adenosyl-L-methionine + S-trans-Geranyl-Leu-Ala-Arg-Tyr-Lys-Cys
Not balanced or not checked.
Compounds:
- S-adenosyl-L-homocysteine (MNXM1102167; chebi:57856), C14H20N6O5S, charge 0, SMILES NC1=NC=NC2=C1N=CN2[C@@H]1O[C@H](CSCC[C@H]([NH3+])C(=O)[O-])[C@@H](O)[C@H]1O
- S-trans-Geranyl-Leu-Ala-Arg-Tyr-Lys-Cys methyl ester (MNXM169084; sabiorkM:27438)
- (S)-S-adenosyl-L-methionine (MNXM1363766; chebi:142094), C15H23N6O5S, charge 1, SMILES C[S@@+](CC[C@H]([NH3+])C(=O)[O-])C[C@H]1O[C@@H](N2C=NC3=C2N=CN=C3N)[C@H](O)[C@@H]1O
- S-trans-Geranyl-Leu-Ala-Arg-Tyr-Lys-Cys (MNXM169083; sabiorkM:27439)

The same reaction in each source database:
- SABIO-RK: S-Adenosyl-L-methionine + S-trans-Geranyl-Leu-Ala-Arg-Tyr-Lys-Cys = S-Adenosyl-L-homocysteine + S-trans-Geranyl-Leu-Ala-Arg-Tyr-Lys-Cys methyl ester

Names: protein-S-isoprenylcysteine O-methyltransferase
EC numbers: 2.1.1.100 (protein-S-isoprenylcysteine O-methyltransferase)
Source identifiers: SABIO-RK 12175
MetaNetX MNXR131131
